Organism: Mus musculus
Source: miRTarBase
Content: experimentally tested microRNA to target interactions; genes are those of the organism named

Repressed targets with strong evidence (1):
- Dpysl2 (dihydropyrimidinase-like 2): Luciferase reporter assay, Western blot; PMID 27423553

Weak evidence from HITS-CLIP, PMID 19536157 (2):
Arhgef15 Ms4a4c

Weak evidence from HITS-CLIP, PMID 21258322 (11):
- 4930563E22Rik (RIKEN cDNA 4930563E22 gene)
- Adamts9 (ADAM metallopeptidase with thrombospondin type 1 motif 9)
- Aqp3 (aquaporin 3)
- Clmn (calmin)
- Dagla (diacylglycerol lipase, alpha)
- Gpd1l (glycerol-3-phosphate dehydrogenase 1-like)
- H2-D1 (histocompatibility 2, D region locus 1)
- Ikzf2 (IKAROS family zinc finger 2)
- Itpk1 (inositol 1,3,4-triphosphate 5/6 kinase)
- Smarca4 (SWI/SNF related, matrix associated, actin dependent regulator of chromatin, subfamily a, member 4)
- Zfp689 (zinc finger protein 689)

Weak evidence from HITS-CLIP, PMID 23142080 (3):
Ebf3, Lnpk, Nacc1

Weak evidence from HITS-CLIP, PMID 23597149 (1):
Disp3

Weak evidence from HITS-CLIP, PMID 25083871 (12):
Pabir2, Sgpp1, Osbpl3, Tulp3, Stk32a, Atp2a2, Rad51d, Spp1, Ap1g1, Bnc2, Magea5, Trim2

microRNA: mmu-miR-181c-5p
